glycidyl stearate
Homo sapiens, Comparative Toxicogenomics Database, MeSH C013543

Interactions in context:
- [Coconut Oil co-treated with glycidyl stearate] results in increased expression of HMGCR mRNA (PMID 30878531)
